Oxaprozin Action Pathway
Source: PathBank, through Pathway Commons. Organism: Homo sapiens.
Genes (29): AKR1C3, ALOX12, ALOX12B, ALOX15, ALOX15B, ALOX5, CBR1, CYP2B6, CYP2C8, CYP2E1, CYP2J2, CYP2U1, CYP4A11, CYP4F2, CYP4F3, CYP4F8, EPHX2, GGT1, GPX1, LTA4H, LTC4S, PLA2G4B, PRXL2B, PTGDS, PTGES, PTGIS, PTGS1, PTGS2, TBXAS1
Small molecules (65): (5Z,11Z,14Z)-8,9-dihydroxyicosatrienoic acid; (5Z,8Z,11Z)-14,15-dihydroxyicosatrienoic acid; (5Z,8Z,14Z)-11,12-dihydroxyicosatrienoic acid; 1-myristoyl-sn-glycero-3-phosphocholine; 11,12,15-THETA; 11,12-EET; 11,14,15-trihydroxy-(5Z,8Z,12E)-icosatrienoic acid; 11-dehydro-thromboxane B2; 11-epi-prostaglandin F2alpha; 11H-14,15-EETA; 12(R)-HETE; 12(R)-HPETE; 12(S)-HETE; 12(S)-HPETE; 12-dehydro-leukotriene B4; 12-oxo-ETE; 13,14-dihydro-Delta(12)-prostaglandin J2; 14,15-EET; 15(S)-HETE; 15(S)-HPETE; 15-deoxy-Delta(12,14)-prostaglandin J2; 15H-11,12-EETA; 16(R)-HETE; 19(S)-HETE; 2,3-dinor-8-epi-prostaglandin F1alpha; 2,3-dinor-8-epi-prostaglandin F2alpha; 20-HETE; 20-hydroxy-20-oxoleukotriene B4; 20-hydroxy-leukotriene B4; 5(S)-HETE; 5,6-DHET; 5,6-EET; 5,6-Ep-15S-HETE; 5-HPETE; 5-oxo-ETE; 6-oxoprostaglandin E1; 6-oxoprostaglandin F1alpha; 8(S)-HETE; 8(S)-HPETE; 8,9-EET; 8beta-prostane; L-glutamic acid; Lecithin; PC(14:0/20:4(5Z,8Z,11Z,14Z)); arachidonic acid; dioxygen; glutathione; glutathione disulfide; leukotriene A4; leukotriene B4; leukotriene C4; leukotriene D4; prostaglandin A2; prostaglandin B2; prostaglandin C2; prostaglandin D2; prostaglandin E2; prostaglandin F2alpha; prostaglandin G2; prostaglandin H2; prostaglandin I2; prostaglandin J2; thromboxane A2; thromboxane B2; water
These relations were computed from reaction records, so a cited paper may support only one of the underlying steps.

Network:
ALOX15 catalyses a step that precedes the step catalysed by GPX1 [PMID 1662607, 2217179, 2318885, 2377602, 2501828, 6816802 and 6 more].
ALOX5 catalyses a step that precedes the step catalysed by GPX1 [PMID 3006030, 3118366, 3164719, 6816802, 8428933, 10549853 and 3 more]; LTA4H [PMID 1897988, 2995393, 3006030, 3118366, 3164719, 6322165 and 13 more].
PLA2G4B catalyses a step that precedes the step catalysed by ALOX12, ALOX15, ALOX15B, ALOX5.
PTGDS catalyses a step that precedes the step catalysed by AKR1C3 [PMID 8093029].
PTGS1 catalyses a step that precedes the step catalysed by PTGES [PMID 1907252, 10922363, 11847219, 14511332]; PTGIS [PMID 1380156, 1907252, 2120373, 2491846, 4514999, 7947975 and 4 more]; PTGS2 [PMID 1380156, 4514999, 4521806, 4776443, 7947975, 9139685 and 9 more]; TBXAS1 [PMID 945611, 1380156, 1907252, 4514999, 7925341, 7947975 and 4 more].
PTGS2 catalyses a step that precedes the step catalysed by PTGES [PMID 1907252, 10922363, 11847219, 14511332, 16373578]; PTGIS [PMID 1380156, 1907252, 2120373, 2491846, 4514999, 7947975 and 5 more]; PTGS1 [PMID 1380156, 4514999, 4521806, 4776443, 7947975, 9139685]; TBXAS1 [PMID 945611, 1380156, 4514999, 7925341, 7947975, 9139685 and 4 more].
5-HPETE is consumed under control of ALOX5, GPX1.
Each of Lecithin, PC(14:0/20:4(5Z,8Z,11Z,14Z)), 1-myristoyl-sn-glycero-3-phosphocholine is consumed under control of PLA2G4B.
11,12-EET is consumed under control of EPHX2.
dioxygen is consumed under control of CYP2U1, CYP4A11, CYP4F8.
prostaglandin E2 is consumed under control of CBR1 [PMID 7005231, 18493841].
prostaglandin H2 is consumed under control of PRXL2B [PMID 18006499, 20950588]; PTGDS [PMID 20667974]; PTGES [PMID 10922363, 12835322, 18682561]; PTGIS [PMID 15115769, 17641676]; TBXAS1 [PMID 7925341, 11297515, 11465543, 18264100].
prostaglandin D2 is consumed under control of AKR1C3 [PMID 3862115, 15047184, 19010312, 19997560, 20036328].
15(S)-HPETE is consumed under control of CYP2C8; GPX1 [PMID 2501828].
leukotriene B4 is consumed under control of CYP4F2 [PMID 9539102, 9799565].
leukotriene A4 is consumed under control of LTA4H [PMID 2995393, 6490615]; LTC4S [PMID 7937884, 8052639].
arachidonic acid is consumed under control of ALOX12B [PMID 30258081]; ALOX12 [PMID 17027136]; ALOX15B, CYP2E1, CYP2J2, CYP2U1, CYP4F8, PLA2G4B; ALOX15 [PMID 8305483, 23872364]; ALOX5 [PMID 18295198, 18951527, 30258081]; CYP2B6, CYP2C8 [PMID 12675279]; CYP4A11, CYP4F3 [PMID 30259074]; PTGS1 [PMID 9266823, 10718109, 12538810, 12545150, 16141368, 20933508]; PTGS2 [PMID 8621535, 9266823, 10718109, 12538810, 18297109, 21857970 and 1 more].
glutathione is consumed under control of GPX1 [PMID 10833429, 10919671, 12398934, 12829378, 23152058, 25047527]; LTC4S.
leukotriene C4 is consumed under control of GGT1 [PMID 6122208, 21447318].
prostaglandin G2 is consumed under control of PTGS1, PTGS2 [PMID 1380156, 4514999, 7947975, 9139685].
Each of 11H-14,15-EETA, 15H-11,12-EETA is consumed under control of CYP2C8.
Each of 14,15-EET, 5,6-EET, 8,9-EET is consumed under control of EPHX2 [PMID 12468260, 15096040].
5-HPETE is used to produce 5(S)-HETE, glutathione disulfide, leukotriene A4.
Each of Lecithin, PC(14:0/20:4(5Z,8Z,11Z,14Z)) is used to produce 1-myristoyl-sn-glycero-3-phosphocholine, arachidonic acid.
11,12-EET is used to produce (5Z,8Z,14Z)-11,12-dihydroxyicosatrienoic acid.
dioxygen is used to produce 20-HETE, water.
prostaglandin E2 is used to produce prostaglandin F2alpha [PMID 7005231, 18493841]; prostaglandin A2 [PMID 2717650, 5903721].
prostaglandin I2 is used to produce 6-oxoprostaglandin F1alpha [PMID 15115769].
prostaglandin H2 is used to produce prostaglandin E2 [PMID 10922363, 12835322, 18682561]; prostaglandin I2 [PMID 15115769, 17641676]; prostaglandin F2alpha [PMID 10622721, 14979715, 16475787, 18006499, 20950588]; prostaglandin D2 [PMID 11672424, 12627223, 20667974]; thromboxane A2 [PMID 7925341, 11465543].
prostaglandin D2 is used to produce prostaglandin J2 [PMID 11907120]; 11-epi-prostaglandin F2alpha [PMID 3862115, 15047184].
12(S)-HPETE is used to produce 12(S)-HETE [PMID 6816802, 8428933, 11115402]; 12-oxo-ETE.
thromboxane A2 is used to produce thromboxane B2 [PMID 1059088, 11297515].
15(S)-HPETE is used to produce 15(S)-HETE [PMID 2501828]; 11H-14,15-EETA, 15H-11,12-EETA, 5,6-Ep-15S-HETE, glutathione disulfide.
20-hydroxy-leukotriene B4 is used to produce 20-hydroxy-20-oxoleukotriene B4.
leukotriene B4 is used to produce 20-hydroxy-leukotriene B4 [PMID 9539102, 9799565]; 12-dehydro-leukotriene B4 [PMID 8394361, 8576264, 9461497].
leukotriene A4 is used to produce leukotriene B4 [PMID 2995393, 6490615]; leukotriene C4 [PMID 7937884, 8052639].
arachidonic acid is used to produce 11,12-EET, 12(R)-HPETE, 12(S)-HPETE, 14,15-EET, 15(S)-HPETE, 16(R)-HETE, 19(S)-HETE, 20-HETE, 5,6-EET, 5-HPETE, 8(S)-HPETE, 8,9-EET, 8beta-prostane, Lecithin, PC(14:0/20:4(5Z,8Z,11Z,14Z)), prostaglandin G2, water.
glutathione is used to produce 15(S)-HETE, 5(S)-HETE, glutathione disulfide, leukotriene C4.
leukotriene C4 is used to produce L-glutamic acid; leukotriene D4 [PMID 6122208, 21447318].
prostaglandin J2 is used to produce 13,14-dihydro-Delta(12)-prostaglandin J2 [PMID 11907120].
prostaglandin C2 is used to produce prostaglandin B2 [PMID 234423, 11301410].
prostaglandin G2 is used to produce prostaglandin H2 [PMID 1380156, 4514999, 7947975, 9139685].
prostaglandin A2 is used to produce prostaglandin C2 [PMID 234423, 11301410].
13,14-dihydro-Delta(12)-prostaglandin J2 is used to produce 15-deoxy-Delta(12,14)-prostaglandin J2 [PMID 11907120].
6-oxoprostaglandin F1alpha is used to produce 6-oxoprostaglandin E1.
5(S)-HETE is used to produce 5-oxo-ETE [PMID 1326548].
thromboxane B2 is used to produce 11-dehydro-thromboxane B2 [PMID 3461463, 3823488, 8200461].
8beta-prostane is used to produce 2,3-dinor-8-epi-prostaglandin F1alpha, 2,3-dinor-8-epi-prostaglandin F2alpha.
11H-14,15-EETA is used to produce 11,14,15-trihydroxy-(5Z,8Z,12E)-icosatrienoic acid.
12(R)-HPETE is used to produce 12(R)-HETE [PMID 6816802, 8428933, 11115402].
14,15-EET is used to produce (5Z,8Z,11Z)-14,15-dihydroxyicosatrienoic acid [PMID 12468260, 15096040].
15H-11,12-EETA is used to produce 11,12,15-THETA.
5,6-EET is used to produce 5,6-DHET [PMID 12468260, 15096040].
8(S)-HPETE is used to produce 8(S)-HETE.
8,9-EET is used to produce (5Z,11Z,14Z)-8,9-dihydroxyicosatrienoic acid [PMID 12468260, 15096040].
5,6-Ep-15S-HETE is used to produce leukotriene A4.
1-myristoyl-sn-glycero-3-phosphocholine is used to produce Lecithin, PC(14:0/20:4(5Z,8Z,11Z,14Z)).
AKR1C3 controls production of 11-epi-prostaglandin F2alpha [PMID 3862115, 15047184].
ALOX12 controls production of 12(S)-HPETE [PMID 2217179, 2318885, 2377602, 8334154].
ALOX12B controls production of 12(R)-HPETE [PMID 9618483].
ALOX15 controls production of 15(S)-HPETE [PMID 1662607, 8334154, 11839751, 17662651, 18570379].
ALOX15B controls production of 8(S)-HPETE.
ALOX5 controls production of 5-HPETE; leukotriene A4 [PMID 3006030, 3118366, 3164719].
CBR1 controls production of prostaglandin F2alpha [PMID 7005231, 18493841].
CYP2B6 controls production of 11,12-EET [PMID 8651708]; 14,15-EET, 5,6-EET, 8,9-EET [PMID 8631948, 8651708, 8913342, 11451964].
CYP2C8 controls production of 11,12,15-THETA, 11,14,15-trihydroxy-(5Z,8Z,12E)-icosatrienoic acid, 11H-14,15-EETA, 15H-11,12-EETA, 16(R)-HETE.
Each of CYP2E1, CYP2J2 controls production of 19(S)-HETE.
CYP2U1 controls production of 19(S)-HETE, water; 20-HETE [PMID 9618440, 12432928, 14660610, 15258110, 15611369].
CYP4A11 controls production of water; 20-HETE [PMID 9618440, 12432928, 14660610, 15258110, 15611369, 30259074].
CYP4F2 controls production of 20-hydroxy-leukotriene B4 [PMID 9539102, 9799565].
CYP4F3 controls production of 20-HETE [PMID 30259074].
CYP4F8 controls production of 20-HETE, water.
EPHX2 controls production of (5Z,11Z,14Z)-8,9-dihydroxyicosatrienoic acid, (5Z,8Z,11Z)-14,15-dihydroxyicosatrienoic acid, (5Z,8Z,14Z)-11,12-dihydroxyicosatrienoic acid, 5,6-DHET [PMID 12468260, 15096040].
GGT1 controls production of L-glutamic acid; leukotriene D4 [PMID 6122208, 21447318].
GPX1 controls production of 15(S)-HETE [PMID 2501828]; glutathione disulfide; 5(S)-HETE [PMID 6816802, 8428933, 10549853, 11115402].
LTA4H controls production of leukotriene B4 [PMID 2827578, 2995393, 6490615, 17371808, 20840853].
LTC4S controls production of leukotriene C4 [PMID 7937884, 8052639, 10666225].
PLA2G4B controls production of 1-myristoyl-sn-glycero-3-phosphocholine, Lecithin, PC(14:0/20:4(5Z,8Z,11Z,14Z)), arachidonic acid.
PRXL2B controls production of prostaglandin F2alpha [PMID 18006499, 20950588].
PTGDS controls production of prostaglandin D2 [PMID 20667974].
PTGES controls production of prostaglandin E2 [PMID 10922363, 12835322, 17369862, 18682561, 19428335, 20042640].
PTGIS controls production of prostaglandin I2 [PMID 15115769, 17641676].
Each of PTGS1, PTGS2 controls production of prostaglandin H2 [PMID 1380156, 4514999, 7947975, 9139685]; prostaglandin G2 [PMID 4521806, 4776443].
TBXAS1 controls production of thromboxane A2 [PMID 7925341, 11465543].
Each of 5-HPETE, 15(S)-HPETE, leukotriene A4 reacts with glutathione.
dioxygen reacts with arachidonic acid.
arachidonic acid reacts with 1-myristoyl-sn-glycero-3-phosphocholine.